# Arteflene (USAN/INN)
KEGG drug D02989

[Properties]
Formula: C19H18F6O3
Exact mass: 408.1160
Mol weight: 408.33

[Efficacy]
Antimalarial

[Comment]
Artemisinin related compound

[Cross-references]
CAS: 123407-36-3
PubChem: 17397145
ChEBI: 177515
LigandBox: D02989
NIKKAJI: J615.835H
